Pathway figure: TMUB1 and the calcium ion signaling pathway
Paper: TMUB1 Inhibits BRL-3A Hepatocyte Proliferation by Interfering with the Binding of CAML to Cyclophilin B through its TM1 Hydrophobic Domain. Xiang Lan, et al. Sci Rep. 2018;8:9917. PMC6028644, Figure 8

Caption: TMUB1 acts upstream of the Ca2+ signaling pathway.
